Pathway figure: GPR44-Dependent Regulation of the Selenoproteome by eIF4a3 in Murine Acute Myeloid Leukemia-Initiating Stem Cells
Paper: GPR44-Dependent Regulation of the Selenoproteome by eIF4a3 in Murine Acute Myeloid Leukemia-Initiating Stem Cells. Deborpita Sarkar, et al. Biol Trace Elem Res. 2025 Jun 27;204(2). PMC12847157, F4
Automatic matches of the figure's words to Homo sapiens gene names (unchecked): GPX2, SELENOF, EIF4A3, GPX1, SELENOM, SELENOW, MSRB1, SELENOO
Automatic matches of the figure's words to Mus musculus gene names (unchecked): Gpx2, Selenof, Eif4a3, Gpx1, Selenom, Selenow, Msrb1, Selenoo

Caption: Model of GPR44-mediated regulation of selenoprotein translation via eIF4a3 in AML LICs: Schematic illustration of the potential regulatory pathway linking selenium metabolism, GPR44 signaling, and hierarchical selenoprotein translation through eIF4a3. Selenium availability leads to the production of endogenous CyPGs, which activate GPR44. GPR44 activation influences the expression and activity of eIF4a3, a known regulator of mRNA stability and translation. eIF4a3 modulates the translation of selenoproteins through its interaction with the SECIS element and other proteins of the selenoprotein synthesis machinery. The hierarchical regulation of selenoproteins by eIF4a3 results in distinct expression patterns: upregulation of Gpx2, Txnrd1, and Selenof; unaltered expression of Gpx1, Selenom, and Selenow; and downregulation of Msrb1, Selenoo, SPS2, and SBP2. Notably, SPS2 and SBP2 play critical roles in selenoprotein biosynthesis, suggesting that their downregulation may contribute to selective alterations in the selenoproteome. These findings indicate a complex and uncharted regulatory mechanism connecting GPR44 signaling to eIF4a3 dependent selenoprotein regulation, potentially impacting leukemic cell survival and function
